Complex: Actin-related protein 2/3 complex, Arpc3A variant
Organism: Drosophila melanogaster
Complex Portal accession: CPX-2739
Also called: Arp 2/3 complex

Assembles branched actin networks capable of generating protrusive force and resisting mechanical deformation by stimulating new filament growth from the side of existing actin filaments associated with regions of the plasma membrane. Purified Arp2/3 complex is inactive but stimulates rapid actin polymerization in the presence of activator proteins, the most potent type being the VCA (Verprolin, cofilin, acidic) domain-containing Wiskott-Aldrich syndrome protein (WASP) family members. The Arp2/3 complex appears to bind VCA and an existing actin filament in a cooperative manner. Upon activation, Arp2 and Arp3 move into the side-by-side arrangement of consecutive actin subunits along the short pitch helical axis of an actin filament, mimicking a filamentous actin dimer and creating a template for new filament assembly. The process appears to be ATP-dependent.

Gene Ontology: actin cytoskeleton (GO:0015629); Arp2/3 protein complex (GO:0005885); Arp2/3 complex-mediated actin nucleation (GO:0034314); actin binding (GO:0003779); ATP binding (GO:0005524)

Components:
1. Arpc1 (UniProt O97182)
2. Arp3 (Actin-related protein 3, UniProt P32392)
3. Arp2 (Actin-related protein 2, UniProt P45888)
4. Arpc3A (UniProt Q9VF28)
5. Arpc2 (Actin-related protein 2/3 complex subunit 2, UniProt Q9VIM5)
6. Arpc4 (UniProt Q9VMH2)
7. Arpc5 (UniProt Q9VQD8)

Evidence: biological system reconstruction evidence based on inference from background scientific knowledge used in manual assertion (ECO:0005547)
References: PMID 14757065, PMID 11854308